Pathway: 1,6-anhydro-N-acetylmuramate degradation
Organism: Rhizobium meliloti (strain 1021) (Ensifer meliloti) (Sinorhizobium meliloti)

Class: Amino-sugar metabolism

Member: Anhydro-N-acetylmuramic acid kinase, gene anmK (R01738), UniProt Q92PK6, EC 2.7.1.170
  1,6-anhydro-N-acetyl-beta-muramate + ATP + H2O = N-acetyl-D-muramate 6-phosphate + ADP + H(+) [RHEA:24952]
  Function: Catalyzes the specific phosphorylation of 1,6-anhydro-N-acetylmuramic acid (anhMurNAc) with the simultaneous cleavage of the 1,6-anhydro ring, generating MurNAc-6-P. Is required for the utilization of anhMurNAc either imported from the medium or derived from its own cell wall murein, and thus plays a role in cell wall recycling.
  Evidence for the pathway: by sequence model
